# Protein SCO1 homolog, mitochondrial (gene SCO1, UniProt O75880, HMDBP08256, locus 17p13.1)

Organism: Homo sapiens
Location: Mitochondrion
General function: Involved in copper ion binding
Specific function: Thought to play a role in cellular copper homeostasis, mitochondrial redox signaling or insertion of copper into the active site of COX
Domains: SCO1-SenC (PF02630)

## Associated metabolites
Copper

## Gene Ontology
Component: membrane; organelle membrane; organelle inner membrane; mitochondrial inner membrane; cell part
Function: ion binding; copper ion binding; cation binding; metal ion binding; binding; transition metal ion binding
Process: establishment of localization; transport; cellular component organization or biogenesis; cellular copper ion homeostasis; respiratory chain complex iv assembly; copper ion transport; cellular protein complex assembly; macromolecular complex assembly; cellular component assembly; cellular component organization; ion transport; biological regulation; regulation of biological quality; protein complex assembly; cation transport; metal ion transport; transition metal ion transport; homeostatic process; chemical homeostasis; ion homeostasis; cellular ion homeostasis; cellular cation homeostasis; cellular di-, tri-valent inorganic cation homeostasis

## References
PMID 14702039, PMID 15489334, PMID 9878253, PMID 11027508, PMID 17189203, PMID 15659396, PMID 16735468, PMID 11579424, PMID 11013136